Ro 31-6930
Rattus norvegicus, Comparative Toxicogenomics Database, MeSH C062764

Effects on cell and tissue processes:
- Ro 31-6930 results in decreased regulation of blood pressure, in Blood Vessels (PMID 1689412)
- Ro 31-6930 results in increased regulation of heart rate, in Heart (PMID 1689412)
